Chlorpromazine
Drosophila melanogaster, Comparative Toxicogenomics Database, MeSH D002746

Chlorpromazine results in increased expression of mRNA:
- Cyp6a2, Cyp6a21, Cyp6a8, GstD2, GstD7, Jheh1 (PMID 21896655)
